Organism: Homo sapiens

Regulation collected from pathway and interaction resources:
- AR (Androgen receptor) regulates transcription of [this gene product] [HTRIdb; PMID 20610535]
- Binding partners, no direction known: HIF1AN [HINT, HuRI; PMID 26972000]

Intercellular roles and location: intracellular

Target: ANKRD50
Identifier: Q9ULJ7
Protein name: Ankyrin repeat domain-containing protein 50